Reaction: ATP + 2-Chlorobenzoate <-> Diphosphate + 2-Chlorobenzoyl-AMP (SABIO-RK)

Aspergillus fumigatus: Acid--amino-acid ligases (peptide synthases) (EC 6.3.2), fmqA (Q4WLW5). Source: Anthranilate-activating modules from fungal nonribosomal peptide assembly lines (PMID 20225828).
  ATP + 2-Chlorobenzoate => 2-Chlorobenzoyl-AMP + Diphosphate; rate law Michaelis-Menten; recombinant; 25 °C; Vmax 5.667e-12 ± 2e-13 mol/s, Km(2-Chlorobenzoate) 2.9e-05 ± 4.5e-06 M, concentration(2-Chlorobenzoate) 0 to 0.001 M, concentration(unknown compound) 5e-06 M, kcat 0.01133 ± 0.0004 s^-1, kcat/Km(2-Chlorobenzoate) 383.3 M^-1 s^-1